gpr34l (ZFIN:ZDB-GENE-040823-2)
Organism: Danio rerio
Type: Gene Ontology causal activity model

Annotated activities:
- gpr34l has G protein-coupled receptor activity [PMID 12835326]
- gpr34l acts causally upstream of or within G protein-coupled receptor signaling pathway [PMID 12835326]
Other statements:
- gpr34l (located in plasma membrane) [PMID 12835326]